LysW-L-glutamate-5-phosphate (cpd36810) in ModelSEED biochemistry

formula C10H13N2O10PR, charge -3; SMILES *[NH2+][C@@H](CCC(=O)N[C@@H](CCC(=O)OP(=O)([O-])[O-])C(=O)[O-])C(=O)[O-]

Synonyms: C-terminal-gamma-(5-phospho-L-glutamyl )-L-glutamate group; an [amino-group carrier protein]-C-terminal-gamma-(5-phospho-L-glutamyl)-L-glutamate

MetaCyc LysW-L-glutamate-5-phosphate; ChEBI 136717

Formed in:
- NADP + Phosphate + LysW-L-glutamate-5-semialdehyde <=> NADPH + H+ + LysW-L-glutamate-5-phosphate (rxn44270)
- ATP + LysW-L-glutamate <=> ADP + LysW-L-glutamate-5-phosphate (rxn46460)